Reaction: UDP (MNXM1102128) + Hyp(4-b1)Ara(2-b1)Ara(2-a1)Gal (MNXM146574) = UDP-alpha-D-galactose (MNXM1104754) + Hyp(4-b1)Ara(2-b1)Ara (MNXM147125)
Not balanced or not checked.
Compounds:
- UDP (MNXM1102128; chebi:58223), C9H11N2O12P2, charge -3, SMILES O=C1C=CN([C@@H]2O[C@H](COP(=O)([O-])OP(=O)([O-])[O-])[C@@H](O)[C@H]2O)C(=O)N1
- Hyp(4-b1)Ara(2-b1)Ara(2-a1)Gal (MNXM146574; biggM:4hproaraaragal)
- UDP-alpha-D-galactose (MNXM1104754; chebi:66914), C15H22N2O17P2, charge -2, SMILES O=C1C=CN([C@@H]2O[C@H](COP(=O)([O-])OP(=O)([O-])O[C@H]3O[C@H](CO)[C@H](O)[C@H](O)[C@H]3O)[C@@H](O)[C@H]2O)C(=O)N1
- Hyp(4-b1)Ara(2-b1)Ara (MNXM147125; biggM:4hproaraara)

The same reaction in each source database:
- BiGG: UDP C9H11N2O12P2 + Hyp(4-b1)Ara(2-b1)Ara(2-a1)Gal = UDPgalactose + Hyp(4-b1)Ara(2-b1)Ara
- ModelSEED: UDP-galactose + Hyp(4-b1)Ara(2-b1)Ara = UDP + Hyp(4-b1)Ara(2-b1)Ara(2-a1)Gal

Names: UDP-galactose:O-glycan 1,2-alpha-D-galactosyltransferase (4hproaraaragal); R_A2GALT2

Source identifiers: BiGG A2GALT2, ModelSEED rxn35322
MetaNetX MNXR180905
